Caption: Alterations in the glycolytic pathway, citric acid cycle, and amino acid pathways in breast cancer patients, relative to control women pre- (A) and post-radiation therapy (B). Variables that increased are shown in red while those that decreased are shown in blue. The intensity of the color estimates the magnitude of change.
Paper: Metabolite normalization with local radiotherapy following breast tumor resection. Meritxell Arenas, et al. PLoS One. 2018;13(11):e0207474. PMC6239311, F1
Pathway figure: Alterations in the glycolytic pathway, citric acid cycle, and amino acid pathways in breast cancer patients, relative to control women pre- (A) and post-radiation therapy (B)
